MNXR203259: reaction in the MetaNetX namespace

Reaction: a fatty acyl-[ACP] + a lyso-glycine lipid = holo-[ACP] + a glycine lipid
Not balanced or not checked.
Compounds:
- a fatty acyl-[ACP] (MNXM1090837; rheaG:14125)
- a lyso-glycine lipid (MNXM1561394; chebi:231742), C5H7NO4*, charge -1, SMILES [*][C@@H](O)CC(=O)NCC(=O)[O-]
- holo-[ACP] (MNXM1091285; rheaG:9685)
- a glycine lipid (MNXM1561395; chebi:231744), C6H6NO5*2, charge -1, SMILES [*]C(=O)O[C@H]([*])CC(=O)NCC(=O)[O-]

The same reaction in each source database:
- Rhea 80951: a lyso-glycine lipid + a fatty acyl-[ACP] = a glycine lipid + holo-[ACP]
